Ligand: Deoxyuridine
Organism: Homo sapiens

Receptors in cell-cell communication lists:
- SLC29A2 (Equilibrative nucleoside transporter 2): listed by MEBOCOST; metabolite transporter